Pathway figure: Interleukin-6 (IL-6) signaling pathway
Paper: Crosstalk mechanisms between glomerular endothelial cells and podocytes in renal diseases and kidney transplantation. Min Li, et al. Kidney Res Clin Pract. 2024 Jan;43(1). PMC10846991, F3
Automatic matches of the figure's words to Homo sapiens gene names (unchecked): STAT3, SHC2, MTOR

Caption: (A) The classical pathway is activated by binding IL-6 with the membrane-bound IL-6 receptor (mIL-6R). This complex then establishes a connection with two Gp130 molecules and starts the signaling process. (B) The trans-signaling pathway is induced by soluble form of the IL-6 receptor (sIL-6R). sIL-6R binds to IL-6, which consequently activate Gp130. (C) Soluble form of Gp130 (sGp130), which is found naturally produced and is detected in the circulation, can interact with the IL-6/sIL-6R complex, acting as a specific inhibitor of the IL-6 trans-signaling pathway. Both classical and trans-signaling pathways activation leads to the downstream intracellular signal transduction.AKT, a serine/threonine protein kinase; ERK, extracellular signal-regulated kinase; JAK, Janus kinase; MAPK, mitogen-activated protein kinase kinase; m-TOR, mammalian target of rapamycin; NF-κB, nuclear factor kappa B; PI3K, phosphatidylinositol 3-kinase; RAS, rat sarcoma; RAF, rapidly accelerated fibrosarcoma; STAT, signal transducer and activator of transcription
